# POLQ (DNA polymerase theta)

Organism: Homo sapiens
Source: PhosphoSitePlus regulatory sites

Modified sites with a known effect (4):
- S1482 phosphorylation: CLPVPETsLNMSDSL | function: molecular association, regulation; intracellular localization | process: DNA repair, induced | protein binding: TOPBP1 (induced) | PMID 37674080
- S1486 phosphorylation: PETSLNMsDSLLFDS | function: molecular association, regulation; intracellular localization | process: DNA repair, induced | protein binding: TOPBP1 (induced) | PMID 37674080
- S1488 phosphorylation: TSLNMSDsLLFDSFS | function: molecular association, regulation; intracellular localization | process: DNA repair, induced | protein binding: TOPBP1 (induced) | PMID 37674080
- S1493 phosphorylation: SDSLLFDsFSDDYLV | function: molecular association, regulation; intracellular localization | process: DNA repair, induced | protein binding: TOPBP1 (induced) | PMID 37674080

Protein type: DNA repair, damage; EC 2.7.7.7; Transferase
UniProt: O75417
